Relations of Homo sapiens OR52I2 in Comparative Toxicogenomics Database, through Pathway Commons

OR52I2 is affected by Resveratrol [PMID 23557933]; benzo[a]pyrene [PMID 27901495].